# Taurine (JP19/USP/INN)
KEGG drug D00047
Also called: Aminoethylsulfonic acid (JAN)

## Properties
  Formula: C2H7NO3S
  Exact mass: 125.0147
  Mol weight: 125.15

## Efficacy
  Liver function improving agent

## Classification
  Therapeutic category of drugs in Japan > 1  Agents affecting nervous system and sensory organs > 11  Agents affecting central nervous system > 119  Miscellaneous > 1190  Miscellaneous
  Therapeutic category of drugs in Japan > 2  Agents affecting individual organs > 21  Cardiovascular agents > 211  Cardiotonics > 2119  Others
  Therapeutic category of drugs in Japan > 3  Agents affecting metabolism > 39  Other agents affecting metabolism > 391  Liver disease agents > 3919  Others
  Classification of Japanese OTC drugs > Agents for ophthalmologic use > 62 General eye drops
  Risk category of Japanese OTC drugs > Third-class OTC drugs > Inorganic and organic chemicals > Aminoethylsulfonic acid; Taurine
  Drugs listed in the Japanese Pharmacopoeia > Chemicals

## Comment
  Same as: C00245
  Therapeutic category: 1190 2119 3919
  Product: D00047<JP>

## Cross-references
  CAS: 107-35-7
  PubChem: 7847115
  ChEBI: 15891
  PDB-CCD: TAU[PDBj]
  LigandBox: D00047
  J-GLOBAL: J5.056C
